TRMT10C: pathway-derived functional interactions
Reactome functional interaction network. Organism: Homo sapiens.

TRMT10C acts on [activation] ELAC2.
TRMT10C is functionally linked, without direction, to [same complex] HSD17B10, PRORP.